Category: Postpartum Amenorrhea
Organism: Homo sapiens
Source: DisGeNet, disease

Members (6):
CPB2, CYP17A1, CYP19A1, FSHB, POR, PRL